Aifm1 (MGI:MGI:1349419)
GO-CAM causal activity model. Organism: Mus musculus.

Annotated activities:
- Aifm1 has electron-transferring-flavoprotein dehydrogenase activity [author statement supported by traceable reference: PMID 10913597]
- Aifm1 acts causally upstream of or within neuron apoptotic process (occurs in CNS neuron (sensu Vertebrata); occurs in cerebral cortex) [genetic interaction: PMID 15703386]
- Aifm1 acts causally upstream of or within regulation of apoptotic DNA fragmentation (occurs in cerebral cortex; occurs in CNS neuron (sensu Vertebrata)) [genetic interaction: PMID 15703386]
- Aifm1 acts causally upstream of or within apoptotic mitochondrial changes [author statement supported by traceable reference: PMID 10913597]
Other statements:
- Aifm1 (located in cytoplasm (part of T cell)) [direct assay: PMID 14707049]
- Aifm1 (located in cytosol) [author statement supported by traceable reference: PMID 10913597]
- Aifm1 (located in mitochondrial intermembrane space) [author statement supported by traceable reference: PMID 10913597]
- Aifm1 (located in mitochondrial outer membrane) [author statement supported by traceable reference: PMID 14561754]
- Aifm1 (located in mitochondrion (part of brain)) [high throughput direct assay: PMID 14651853]
- Aifm1 (located in mitochondrion (part of fibroblast)) [direct assay: PMID 15271982]
- Aifm1 (located in mitochondrion (part of heart)) [high throughput direct assay: PMID 14651853]
- Aifm1 (located in mitochondrion (part of liver)) [high throughput direct assay: PMID 14651853]
- Aifm1 (located in mitochondrion (part of metanephros)) [high throughput direct assay: PMID 14651853]
- Aifm1 (located in mitochondrion) [high throughput direct assay: PMID 18614015]
- Aifm1 (located in nucleus (part of T cell)) [direct assay: PMID 14707049]
- Aifm1 (located in nucleus (part of fibroblast)) [direct assay: PMID 16469926]
- Aifm1 (located in nucleus) [direct assay: PMID 24191052]